MNXR95134: 4 acetamidobutyrate deacetylase

Reaction: 4-aminobutanoate + acetate = 4-acetamidobutanoate + H2O
Mass and charge balanced.
Compounds:
- 4-aminobutanoate (MNXM192; chebi:59888), C4H9NO2, charge 0, SMILES [NH3+]CCCC(=O)[O-]
- acetate (MNXM26; chebi:30089), C2H3O2, charge -1, SMILES CC(=O)[O-]
- 4-acetamidobutanoate (MNXM2083; chebi:11951), C6H10NO3, charge -1, SMILES CC(=O)NCCCC(=O)[O-]
- H2O (WATER; mnx:WATER), H2O, charge 0, SMILES [H]O[H]
EC numbers: 3.5.1.63 (4-acetamidobutyrate deacetylase)

The same reaction in each source database:
- BiGG AABTN (4 acetamidobutyrate deacetylase): 4-Aminobutanoate + Acetate = H2O H2O + 4 Acetamidobutanoate C6H10NO3
- KEGG R01987 (4-acetamidobutanoate amidohydrolase): 4-Aminobutanoate + Acetate <=> 4-Acetamidobutanoate + H2O
- MetaCyc RXN-36: 4-acetamidobutanoate + H2O => 4-aminobutanoate + acetate
- Rhea 15897: 4-acetamidobutanoate + H2O = 4-aminobutanoate + acetate
- ModelSEED rxn01460 (4-acetamidobutanoate amidohydrolase; 4-acetamidobutyrate deacetylase; R01987): Acetate + GABA = H2O + 4-Acetamidobutanoate
- ModelSEED rxn33415 (4-acetamidobutanoate amidohydrolase; 4-acetamidobutyrate deacetylase; rxn687_p): H2O + 4-Acetamidobutanoate = Acetate + GABA
- ModelSEED rxn33417 (4-acetamidobutanoate amidohydrolase; 4-acetamidobutyrate deacetylase; rxn687_m): H2O + 4-Acetamidobutanoate = Acetate + GABA
